MNXR200734: reaction in the MetaNetX namespace

Reaction: a phenol-soluble modulin (MNXM1566656) [side 1] + H(+) (MNXM1) [side 2] + ADP (MNXM40333) [side 2] + phosphate (MNXM9) [side 2] = a phenol-soluble modulin (MNXM1566656) [side 2] + ATP (MNXM3) [side 2] + H2O (WATER) [side 2]
Mass and charge balanced. Transport between compartments.
Compounds:
- a phenol-soluble modulin (MNXM1566656; metacycM:a-phenol-soluble-modulin)
- H(+) (MNXM1; mnx:PROTON), H, charge 1, SMILES [H+]
- ADP (MNXM40333; chebi:456216), C10H12N5O10P2, charge -3, SMILES NC1=NC=NC2=C1N=CN2[C@@H]1O[C@H](COP(=O)([O-])OP(=O)([O-])[O-])[C@@H](O)[C@H]1O
- phosphate (MNXM9; chebi:43474), HO4P, charge -2, SMILES [H]OP(=O)([O-])[O-]
- ATP (MNXM3; chebi:30616), C10H12N5O13P3, charge -4, SMILES NC1=NC=NC2=C1N=CN2[C@@H]1O[C@H](COP(=O)([O-])OP(=O)([O-])OP(=O)([O-])[O-])[C@@H](O)[C@H]1O
- H2O (WATER; mnx:WATER), H2O, charge 0, SMILES [H]O[H]

The same reaction in each source database:
- MetaCyc TRANS-RXN1I0R-28: a phenol-soluble modulin [inside] + ATP [inside] + H2O [inside] => a phenol-soluble modulin [outside] + ADP [inside] + phosphate [inside] + H+ [inside]
